Organism: Homo sapiens
Source: HumanCyc 17.1

Steps:
1. D-glucuronate + H+ + NADPH => L-gulonate + NADP+ (EC 1.1.1.19)
   no enzyme is linked to this step in the database
2. L-gulonate + NAD+ <=> H+ + NADH + 3-keto-L-gulonate (EC 1.1.1.45)
   enzyme: Lambda-crystallin homolog, encoded by CRYL1
3. H+ + 3-keto-L-gulonate => L-xylulose + CO2 (EC 4.1.1.34)
   no enzyme is linked to this step in the database
4. L-xylulose + H+ + NADPH <=> D-xylitol + NADP+ (EC 1.1.1.10)
   enzyme: L-xylulose reductase, encoded by DCXR

Genes (4): CRYL1, DCXR, AKR1A1, BKGD

Pathway name: D-glucuronate degradation I

Identifier: PWY-5525
Synonyms: glucuronate/xylulose pathway; pentose pathway; glucuronate degradation; glucuronic acid oxidation pathway
Pathway class: D-Glucuronate Degradation
Evidence: computational, experimental
References: PMID 17222174

Summary:
D-Glucuronate (glucuronate) can be metabolized by two different pathways in animals. It is a precursor for ascorbate (vitamin C) biosynthesis in animals (not primates) that can synthesize this vitamin (see MetaCyc pathway L-ascorbate biosynthesis IV (animals, D-glucuronate pathway)). It can also be converted to the pentose L-xylulose in all animal species studied. This pathway is variously known as the pentose pathway, glucuronic acid oxidation pathway (reviewed in [PMID 17222174]), or the glucuronate/xylulose pathway (). The two pathways share the D-glucuronate reductase step which forms L-gulonate. D-Glucuronate is formed from hydrolysis of UDP-D-glucuronate by a membrane-bound enzyme(s) of the endoplasmic reticulum, probably UDP-glucuronidase(s) (reviewed in [PMID 17222174]. The ultimate precursor of UDP-D-glucuronate is D-glucose (see pathway UDP-D-xylose and UDP-D-glucuronate biosynthesis). The pathway for D-glucuronate formation from D-glucose may also involve β-D-glucuronide conjugates as precursors (in [PMID 16585534]). Non-glucuronidable xenobiotics stimulate glucuronate formation from UDP-glucuronate, possibly by an as yet uncharacterized effect on UDP-glucuronidases (reviewed in [PMID 17222174]). In this pathway, L-gulonate is oxidized to 3-keto-L-gulonate and then decarboxylated to L-xylulose, which is then reduced to xylitol. The conversion of xylitol to D-xylulose-5-phosphate and its entrance into the non-oxidative branch of the pentose phosphate pathway is shown in the pathway link.
